triosephosphate isomerase (cytosolic) (CTIMC, UniProt P48491)

Organism: Arabidopsis thaliana
EC: 5.3.1.1

Reactions catalysed:
D-Glyceraldehyde 3-phosphate <=> Dihydroxyacetone phosphate

Function:
Triosephosphate isomerase is an enzyme that catalyzes the interconversion of D-glyceraldehyde 3-phosphate and glycerone phosphate. In Arabidopis thaliana, there exists two isoenzymes: one in the cytosol (CTIMC) and one in the chloroplast (TIM).